MNXR146013: Phosphatidylinositol-3,4,5-trisphosphate 3-phosphohydrolase

Reaction: Phosphatidylinositol-3,4,5-trisphosphate + H2O = Phosphatidylinositol-4,5-bisphosphate + phosphate
Mass and charge balanced.
Compounds:
- Phosphatidylinositol-3,4,5-trisphosphate (MNXM726370; seedM:cpd12802), C11H13O22P4*2, charge -7, SMILES [*]C(=O)OC[C@H](COP(=O)([O-])O[C@H]1[C@H](O)[C@@H](OP(=O)([O-])[O-])[C@H](OP(=O)([O-])[O-])[C@@H](OP(=O)([O-])[O-])[C@H]1O)OC([*])=O
- H2O (WATER; mnx:WATER), H2O, charge 0, SMILES [H]O[H]
- Phosphatidylinositol-4,5-bisphosphate (MNXM732420; seedM:cpd12582), C11H14O19P3*2, charge -5, SMILES [*]C(=O)OC[C@H](COP(=O)([O-])O[C@@H]1[C@H](O)[C@H](O)[C@@H](OP(=O)([O-])[O-])[C@H](OP(=O)([O-])[O-])[C@H]1O)OC([*])=O
- phosphate (MNXM9; chebi:43474), HO4P, charge -2, SMILES [H]OP(=O)([O-])[O-]
EC numbers: 3.1.3.67 (phosphatidylinositol-3,4,5-trisphosphate 3-phosphatase)

The same reaction in each source database:
- ModelSEED rxn06716 (Phosphatidylinositol-3,4,5-trisphosphate 3-phosphohydrolase; R04513): H2O + Phosphatidylinositol-3,4,5-trisphosphate = Phosphate + Phosphatidylinositol-4,5-bisphosphate
